7,9,7',9'-Tetra-cis-lycopene (cpd14589) in ModelSEED biochemistry

formula C40H56, charge 0, mass 536.0; SMILES CC(C)=CCC/C(C)=C/C=C\C(C)=C/C=C/C(C)=C/C=C/C=C(C)/C=C/C=C(C)\C=C/C=C(\C)CCC=C(C)C; InChIKey OAIJSZIZWZSQBC-BYUNHUQQSA-N

Synonyms: (7Z,9Z,7'Z,9'Z)-xi,xi-carotene; 7,7',9,9'-tetra-cis-lycopene; 7,9,7',9'-tetracis-lycopene; 7,9,7',9'-tetracis-Lycopene; 7,9,9',7'-tetra-cis-lycopene; 7,9,9',7'-tetracis-lycopene; 7-cis,7'-cis,9-cis,9'-cis-psi,psi-carotene; 9,9'-di-cis-zeta-carotene

KEGG C15858; MetaCyc CPD-7496; ChEBI 62466

Formed in:
- 9,9'-Di-cis-zeta-carotene + 2 C15602 <=> 7,9,7',9'-Tetra-cis-lycopene + 2 p-Hydroquinone (rxn15682, EC 1.3.5.6)
- C15602 + 7,9,9'-tricis-Neurosporene <=> 7,9,7',9'-Tetra-cis-lycopene + p-Hydroquinone (rxn16501, EC 1.3.5.6)
- 7,9,9'-tricis-Neurosporene + ETR-Quinones <=> 7,9,7',9'-Tetra-cis-lycopene + ETR-Quinols (rxn21697)
- 9,9'-Di-cis-zeta-carotene + 2 ETR-Quinones <=> 7,9,7',9'-Tetra-cis-lycopene + 2 ETR-Quinols (rxn22652, EC 1.3.5.6)
- 7,9,9'-tricis-Neurosporene <=> 2 H+ + 7,9,7',9'-Tetra-cis-lycopene (rxn31007)
- 2-Demethylmenaquinone 8 + 7,9,9'-tricis-Neurosporene <=> 7,9,7',9'-Tetra-cis-lycopene + 2-Demethylmenaquinol 8 (rxn37059)
- Ubiquinone-8 + 7,9,9'-tricis-Neurosporene => 7,9,7',9'-Tetra-cis-lycopene + Ubiquinol-8 (rxn37060)
- Ubiquinone-9 + 7,9,9'-tricis-Neurosporene => 7,9,7',9'-Tetra-cis-lycopene + ubiquinol(9) (rxn37061)
- Ubidecarenone + 7,9,9'-tricis-Neurosporene => 7,9,7',9'-Tetra-cis-lycopene + ubiquinol(10) (rxn37062)
- 9,9'-Di-cis-zeta-carotene + 2 2-Demethylmenaquinone 8 <=> 7,9,7',9'-Tetra-cis-lycopene + 2 2-Demethylmenaquinol 8 (rxn37129, EC 1.3.5.6)
- 9,9'-Di-cis-zeta-carotene + 2 Ubiquinone-8 => 7,9,7',9'-Tetra-cis-lycopene + 2 Ubiquinol-8 (rxn37130, EC 1.3.5.6)
- 2 Ubiquinone-9 + 9,9'-Di-cis-zeta-carotene => 7,9,7',9'-Tetra-cis-lycopene + 2 ubiquinol(9) (rxn37131, EC 1.3.5.6)
- 2 Ubidecarenone + 9,9'-Di-cis-zeta-carotene => 7,9,7',9'-Tetra-cis-lycopene + 2 ubiquinol(10) (rxn37132, EC 1.3.5.6)
- 2 H+ + Plastoquinone A + 7,9,9'-tricis-Neurosporene <=> 7,9,7',9'-Tetra-cis-lycopene + plastoquinol A (rxn37619, EC 1.3.5.6)
- Ubiquinone-8 + 7,9,9'-tricis-Neurosporene <=> 7,9,7',9'-Tetra-cis-lycopene + ubiquinol(8) (rxn37620, EC 1.3.5.6)
- 9,9'-Di-cis-zeta-carotene + 2 a_quinone <=> 7,9,7',9'-Tetra-cis-lycopene + 2 a quinol (rxn49980)
- 7,9,9'-tricis-Neurosporene + a_quinone <=> 7,9,7',9'-Tetra-cis-lycopene + a quinol (rxn49982)
Consumed in:
- 2 H2 + 7,9,7',9'-Tetra-cis-lycopene => 9,9'-Di-cis-zeta-carotene (rxn07342, EC 1.14.99.30)
- 7,9,7',9'-Tetra-cis-lycopene <=> Lycopene (rxn07343, EC 5.2.1.-, 5.2.1.13)
- 7,9,7',9'-Tetra-cis-lycopene <=> trans-lycopene (rxn33548)
- Phytonadiol + 7,9,7',9'-Tetra-cis-lycopene => Vitamin K1 + 7,9,9'-tricis-Neurosporene (rxn37058)
- 2 Phytonadiol + 7,9,7',9'-Tetra-cis-lycopene => 2 Vitamin K1 + 9,9'-Di-cis-zeta-carotene (rxn37128, EC 1.3.5.6)